MNXR166503: pyruvate dehydrogenase (quinone)

Reaction: a ubiquinone (MNXM1088977) + pyruvate (MNXM23) + H2O (WATER) = a ubiquinol (MNXM1088978) + CO2 (MNXM13) + acetate (MNXM26)
Not balanced or not checked.
Compounds:
- a ubiquinone (MNXM1088977; rheaP:9565)
- pyruvate (MNXM23; chebi:15361), C3H3O3, charge -1, SMILES CC(=O)C(=O)[O-]
- H2O (WATER; mnx:WATER), H2O, charge 0, SMILES [H]O[H]
- a ubiquinol (MNXM1088978; rheaP:9566)
- CO2 (MNXM13; chebi:16526), CO2, charge 0, SMILES O=C=O
- acetate (MNXM26; chebi:30089), C2H3O2, charge -1, SMILES CC(=O)[O-]
EC numbers: 1.2.5.1 (pyruvate dehydrogenase (quinone))

The same reaction in each source database:
- Rhea 27405: a ubiquinone + pyruvate + H2O = a ubiquinol + acetate + CO2
